Organism: Homo sapiens
Category: Metabolite Pathway / Drug Action

## Description
Benzocaine exerts its local anaesthetic effect by blocking voltage-gated sodium channels in peripheral neurons. Benzocaine diffuses across the neuronal plasma membrane in its uncharged base form. Once inside the cytoplasm, it is protonated and this protonated form enters and blocks the pore of the voltage-gated sodium channel from the cytoplasmic side. For this to happen, the sodium channel must first become active so that so that gating mechanism is in the open state. Therefore benzocaine preferentially inhibits neurons that are actively firing.

## Reactions and transport
1. Transport: Potassium [Cytoplasm] => Potassium [Extracellular Space]; transporter: Nicotinic Acetylcholine Receptor (CHRNB2, CHRNA4), Voltage Gated Potassium Channel (KCND2, KCNIP2)
2. Transport: Sodium [Extracellular Space] => Sodium [Cytoplasm]; transporter: Sodium channel (SCN10A, SCN1B), Nicotinic Acetylcholine Receptor (CHRNB2, CHRNA4)
3. Transport: Calcium [Extracellular Space] => Calcium [Cytoplasm]; transporter: L type Calcium channel (CACNA2D2, CACNB1, CACNA1A), Nicotinic Acetylcholine Receptor (CHRNB2, CHRNA4), Glutamate receptor ionotropic (GRIN3A, GRIN2A, GRIN1)
4. Transport: Norepinephrine => Norepinephrine [Extracellular Space]
5. Transport: Sodium [Extracellular Space] + Norepinephrine [Extracellular Space] => Norepinephrine + Sodium; transporter: Sodium-dependent noradrenaline transporter (SLC6A2)
6. Transport: Serotonin => Serotonin [Extracellular Space]
7. Transport: Sodium [Extracellular Space] + Serotonin [Extracellular Space] => Serotonin + Sodium; transporter: Sodium-dependent serotonin transporter (SLC6A4)
8. Transport: Sodium [Extracellular Space] + Dopamine [Extracellular Space] => Dopamine + Sodium; transporter: Sodium-dependent dopamine transporter (SLC6A3)
9. Transport: Dopamine => Dopamine [Extracellular Space]
10. Adenosine triphosphate [Neuron, Cytoplasm] + Water [Neuron, Cytoplasm] + 3 Sodium [Neuron, Cytoplasm] + 2 Potassium [Neuron, Extracellular Space] => Adenosine diphosphate [Neuron, Cytoplasm] + Phosphate [Neuron, Cytoplasm] + 3 Sodium [Neuron, Extracellular Space] + 2 Potassium [Neuron, Cytoplasm]; enzyme: Sodium/potassium ATPase (ATP1A3, ATP1A2, FXYD2, ATP1B3, ATP1A4, ATP1B2, ATP1B1, ATP1A1) in Cell Membrane; EC 3.6.3.9
11. Pro-opiomelanocortin (POMC) => Beta-endorphin (POMC); enzyme: Neuroendocrine convertase 2 (PCSK2); EC 3.4.21.94
12. Transport: Beta-endorphin (POMC) => Beta-endorphin (POMC) [Extracellular Space]

## Regulation
Activation (+): Norepinephrine activation of Alpha-1A adrenergic receptor; Alpha-1A adrenergic receptor (ADRA1A) [Cell Membrane]; Norepinephrine [Extracellular Space]
Activation (+): Dopamine activation of dopamine receptor; Dopamine [Extracellular Space]; D(1A) dopamine receptor (DRD1) [Cell Membrane]
Inhibition (-): Sodium channel (SCN1B, SCN10A) [Cell Membrane]; Benzocaine inhibition of Sodium channel; Benzocaine [Cytosol]
Activation (+): Beta-Endorphin activation of Mu-Type Receptor; Beta-endorphin (POMC) [Extracellular Space]; Mu-type opioid receptor (OPRM1) [Cell Membrane]
Activation (+): Serotonin activate of 5-hydroxytryptamine receptor 1A; 5-hydroxytryptamine receptor 1A (HTR1A) [Cell Membrane]; Serotonin [Extracellular Space]

## Linked pathways
Beta-Endorphin activation of Mu-Type Receptor; Serotonin activate of 5-hydroxytryptamine receptor 1A; Norepinephrine activation of Alpha-1A adrenergic receptor; Dopamine activation of dopamine receptor; Benzocaine inhibition of Sodium channel

## Proteins
Sodium/potassium-transporting ATPase subunit alpha-3 (ATP1A3, P13637); Alpha-1A adrenergic receptor (ADRA1A, P35348); Glutamate [NMDA] receptor subunit 3A (GRIN3A, Q8TCU5); Sodium channel subunit beta-1 (SCN1B, Q07699); ATPase, (Na+)/K+ transporting, beta 4 polypeptide (B7ZKV8); Beta-endorphin (POMC, P01203); Sodium channel protein type 10 subunit alpha (SCN10A, Q9Y5Y9); Sodium/potassium-transporting ATPase subunit gamma (FXYD2, P54710); Sodium/potassium-transporting ATPase subunit beta-3 (ATP1B3, P54709); Sodium-dependent noradrenaline transporter (SLC6A2, P23975); Neuroendocrine convertase 2 (PCSK2, P16519); Neuronal acetylcholine receptor subunit alpha-4 (CHRNA4, P43681); Pro-opiomelanocortin (POMC, P01189); D(1A) dopamine receptor (DRD1, P21728); Neuronal acetylcholine receptor subunit beta-2 (CHRNB2, P17787); Sodium-dependent serotonin transporter (SLC6A4, P31645); Sodium/potassium-transporting ATPase subunit beta-1 (ATP1B1, P05026); Sodium/potassium-transporting ATPase subunit beta-2 (ATP1B2, P14415); Sodium/potassium-transporting ATPase subunit alpha-4 (ATP1A4, Q13733); Sodium/potassium-transporting ATPase subunit alpha-1 (ATP1A1, P05023); Voltage-dependent calcium channel subunit alpha-2/delta-2 (CACNA2D2, Q9NY47); Sodium-dependent dopamine transporter (SLC6A3, Q01959); Voltage-dependent P/Q-type calcium channel subunit alpha-1A (CACNA1A, O00555); Mu-type opioid receptor (OPRM1, P35372); Glutamate [NMDA] receptor subunit zeta-1 (GRIN1, Q05586); 5-hydroxytryptamine receptor 1A (HTR1A, P08908); Voltage-dependent L-type calcium channel subunit beta-1 (CACNB1, Q02641); Kv channel-interacting protein 2 (KCNIP2, Q9NS61); Glutamate [NMDA] receptor subunit epsilon-1 (GRIN2A, Q12879); Potassium voltage-gated channel subfamily D member 2 (KCND2, Q9NZV8); Sodium/potassium-transporting ATPase subunit alpha-2 (ATP1A2, P50993)

## Metabolites
Adenosine diphosphate; Adenosine triphosphate; Benzocaine; Calcium; Dopamine; Norepinephrine; Phosphate; Potassium; Serotonin; Sodium; Water

## References
PMID 19465198, PMID 8646465, PMID 9839820, PMID 16641997, PMID 21248752, PMID 7851891, PMID 19710327, PMID 29992740, PMID 11176968, PMID 10049321, PMID 8898206, PMID 1385409, PMID 1309651, PMID 7916667, PMID 9880589, PMID 10766861, PMID 10762351, PMID 9843794

Pathway: Benzocaine Action Pathway (SMP0000392, PW000398)